Gata3 (MGI:MGI:95663)
Organism: Mus musculus
Type: Gene Ontology causal activity model

Annotated activities:
- Gata3 has DNA-binding transcription activator activity, RNA polymerase II-specific [PMID 2017177]
- Gata3 has DNA-binding transcription activator activity, RNA polymerase II-specific; input Prl3d1 [PMID 7720565]
- Gata3 has DNA-binding transcription factor activity [PMID 24831988]
- Gata3 has RNA polymerase II cis-regulatory region sequence-specific DNA binding [PMID 20484821]
- Gata3 has RNA polymerase II cis-regulatory region sequence-specific DNA binding; input Il5 [PMID 10549629]
- Gata3 has RNA polymerase II transcription regulatory region sequence-specific DNA binding [PMID 20176728]
- Gata3 has RNA polymerase II transcription regulatory region sequence-specific DNA binding; input Zbtb7b [PMID 18776904]
- Gata3 has cis-regulatory region sequence-specific DNA binding [PMID 19666510]
- Gata3 has identical protein binding; input Gata3 [PMID 18621058]
- Gata3 has interleukin-2 receptor binding; input Il2ra [PMID 21217760]
- Gata3 acts causally upstream of or within positive regulation of transcription by RNA polymerase II (input Zfp157) [PMID 22588720]
- Gata3 acts causally upstream of or within negative regulation of cell cycle [PMID 19623612]
- Gata3 acts causally upstream of or within interleukin-4 production [PMID 17658279]
- Gata3 acts causally upstream of or within chromatin remodeling [PMID 15087456, PMID 21867929]
- Gata3 acts causally upstream of or within post-embryonic development [PMID 7550312]
- Gata3 acts causally upstream of or within neuron differentiation [PMID 20818386]
- Gata3 acts causally upstream of or within positive regulation of interleukin-13 production [PMID 10549629]
- Gata3 acts causally upstream of or within pro-T cell differentiation [PMID 19934022]
- Gata3 acts causally upstream of or within positive regulation of interleukin-5 production [PMID 10549629]
- Gata3 acts causally upstream of or within regulation of transcription by RNA polymerase II (input Hand2) [PMID 15306564]
- Gata3 acts causally upstream of or within sympathetic nervous system development (results in development of sympathetic ganglion) [PMID 15329349]
- Gata3 acts causally upstream of or within cell maturation (results in maturation of natural killer cell) [PMID 17082577]
- Gata3 acts causally upstream of or within type II interferon production [PMID 17658279]
- Gata3 acts causally upstream of or within regulation of neuron projection development [PMID 23426694]
- Gata3 acts causally upstream of or within homeostasis of number of cells [PMID 19934022]
- Gata3 acts causally upstream of or within T cell differentiation in thymus [PMID 8945476]
- Gata3 acts causally upstream of or within otic vesicle development [PMID 11135239]
- Gata3 acts causally upstream of or within nervous system development [PMID 7550312]
- Gata3 acts causally upstream of or within norepinephrine biosynthetic process (occurs in sympathetic nervous system) [PMID 10835639]
- Gata3 acts causally upstream of or within humoral immune response [PMID 17658279]
- Gata3 acts causally upstream of or within regulation of transcription by RNA polymerase II [PMID 19796622]
- Gata3 acts causally upstream of or within regulation of cytokine production [PMID 11093124]
- Gata3 acts causally upstream of or within cell activation (input natural killer cell) [PMID 17082577]
- Gata3 acts causally upstream of or within positive regulation of interleukin-4 production [PMID 17658278]
- Gata3 acts causally upstream of or within parathyroid hormone secretion [PMID 20484821]
- Gata3 acts causally upstream of or within positive regulation of transcription by RNA polymerase II [PMID 9043071, PMID 9819382]
- Gata3 acts causally upstream of or within negative regulation of transcription by RNA polymerase II (input Nfatc2) [PMID 18792410]
- Gata3 acts causally upstream of or within erythrocyte differentiation [PMID 9576834]
- Gata3 acts causally upstream of or within positive regulation of transcription by RNA polymerase II (input Zbtb7b) [PMID 18776904]
- Gata3 acts causally upstream of or within T cell differentiation [PMID 7956841]
- Gata3 acts causally upstream of or within cellular response to interleukin-4 (occurs in T cell) [PMID 18997793]
- Gata3 acts causally upstream of or within negative regulation of cell population proliferation [PMID 16319112, PMID 19623612]
- Gata3 acts causally upstream of or within positive regulation of gene expression [PMID 24802759]
- Gata3 acts causally upstream of or within regulation of transcription by RNA polymerase II (input Il5) [PMID 18997793]
- Gata3 acts causally upstream of or within positive regulation of cytokine production [PMID 18792410]
- Gata3 acts causally upstream of or within positive regulation of T-helper 2 cell cytokine production [PMID 15087456]
- Gata3 acts causally upstream of or within negative regulation of interleukin-2 production [PMID 18792410]
- Gata3 acts causally upstream of or within cellular response to cytokine stimulus (occurs in T-helper 2 cell) [PMID 19666510]
- Gata3 acts causally upstream of or within negative regulation of transcription by RNA polymerase II (input Stat3) [PMID 18792410]
- Gata3 acts causally upstream of or within cellular response to BMP stimulus [PMID 20501701]
- Gata3 acts causally upstream of or within neuron migration (occurs in rhombomere 4) [PMID 10556076]
- Gata3 acts causally upstream of or within embryonic hemopoiesis [PMID 10631184]
- Gata3 acts causally upstream of or within T-helper 2 cell differentiation [PMID 20706986]
- Gata3 acts causally upstream of or within positive regulation of transcription by RNA polymerase II (input Ecm1) [PMID 21217760]
- Gata3 acts causally upstream of or within in utero embryonic development [PMID 20702712]
- Gata3 acts causally upstream of or within regulation of transcription by RNA polymerase II (input Dlx5) [PMID 15306564]
- Gata3 acts causally upstream of or within negative regulation of transcription by RNA polymerase II (input Rorc) [PMID 18792410]
- Gata3 acts causally upstream of or within axon guidance [PMID 11135239]
- Gata3 acts causally upstream of or within positive regulation of DNA-templated transcription [PMID 11093124]
- Gata3 acts causally upstream of or within negative regulation of transcription by RNA polymerase II (input Stat4) [PMID 18792410]
- Gata3 acts causally upstream of or within parathyroid gland development [PMID 20484821]
- Gata3 acts causally upstream of or within lens development in camera-type eye [PMID 19623612]
- Gata3 acts causally upstream of or within anatomical structure formation involved in morphogenesis (results in formation of anatomical entity nephric duct) [PMID 16319112]
- Gata3 acts causally upstream of or within regulation of CD4-positive, alpha-beta T cell differentiation [PMID 18776904]
- Gata3 acts causally upstream of or within negative regulation of gene expression [PMID 17357106]
- Gata3 acts causally upstream of or within cell fate determination (results in determination of epidermal cell) [PMID 12923059]
- Gata3 acts causally upstream of or within mast cell differentiation [PMID 17603486]
- Gata3 acts causally upstream of or within positive regulation of cell differentiation (occurs in lens fiber) [PMID 19623612]
- Gata3 acts causally upstream of or within negative regulation of type II interferon production [PMID 20399120]
- Gata3 acts causally upstream of or within ureter morphogenesis [PMID 21731775]
- Gata3 acts causally upstream of or within inner ear morphogenesis [PMID 21553382]
- Gata3 acts causally upstream of or within positive regulation of transcription by RNA polymerase II (input Prl3d1) [PMID 7720565]
- Gata3 acts causally upstream of or within developmental growth [PMID 7550312]
- Gata3 acts causally upstream of or within embryonic organ development [PMID 11135239]
- Gata3 acts causally upstream of or within regulation of neuron apoptotic process [PMID 20702712]
- Gata3 acts causally upstream of or within thymic T cell selection [PMID 14670303]
- Gata3 acts causally upstream of or within ureter maturation [PMID 21521737]
- Gata3 acts causally upstream of or within cell morphogenesis [PMID 8945476]
- Gata3 acts causally upstream of or within thymus development [PMID 17082577]
- Gata3 acts causally upstream of or within mesonephros development (results in development of mesonephros) [PMID 16319112]
- Gata3 acts causally upstream of or within regulation of establishment of cell polarity [PMID 21613615]
- Gata3 has protein binding [PMID 11724781]
- Gata3 has protein binding; input Runx3 [PMID 20399120]
- Gata3 has sequence-specific DNA binding [PMID 18621058]
Other statements:
- Gata3 (located in nucleus (part of epithelial cell; part of cochlear duct epithelium)) [PMID 10447238]
- Gata3 (located in nucleus (part of labyrinth supporting cell; part of organ of Corti)) [PMID 10447238]
- Gata3 (located in nucleus (part of neuroblast (sensu Vertebrata); part of otocyst)) [PMID 15003631]
- Gata3 (located in nucleus (part of organ of Corti supporting cell; part of organ of Corti)) [PMID 23426694]
- Gata3 (located in nucleus (part of organ of Corti; part of Deiter's cell)) [PMID 10447238]
- Gata3 (located in nucleus (part of spiral ganglion neuron; part of cochlea)) [PMID 23426694]
- Gata3 (located in nucleus) [PMID 12923059]